# CXCL8
Type: peptide

Targets:
CXCR1 [CXCR1] (agonist; pKd 8.1; human; PMID 22262769)
CXCR1 [CXCR1] (agonist, full agonist; pKi 8.8-9.5; human; PMID 1379593, 10188995, 15946947, 8940121, 15282370)
CXCR2 [CXCR2] (agonist, full agonist; pKi 8.8-9.5; human; PMID 1379593, 10188995, 15946947, 8940121, 15282370)
CXCR2 [Cxcr2] (agonist, full agonist; pKi 6.4; mouse; PMID 7961909)